Automatic matches of the figure's words to Homo sapiens gene names (unchecked): CTNNB1, AXIN1, ALDH3A2, APC, AXIN2, CSNK1A1

Caption: Hypothesized model for the induction of Cd on Wnt/β-catenin signaling and malignant progression in NPC cells.Notes: Chronic low-dose Cd treatment of NPC cells induces CK1α promoter hypermethylation that downregulates CK1α expression, leading to accumulation and nuclear translocation of β-catenin thereby activating Wnt/β-catenin signaling to promote malignancy.Abbreviations: APC, adenomatous polyposis coli; CK1α, casein kinase α; EMT, epithelial–mesenchymal transition; GSK-3β, glycogen synthase kinase 3β; NPC, nasopharyngeal carcinoma; TCF/LEF, T-cell factor/lymphoid enhancer factor; β-Trcp, β-transducin repeats-containing proteins.
Paper: Chronic cadmium exposure aggravates malignant phenotypes of nasopharyngeal carcinoma by activating the Wnt/β-catenin signaling pathway via hypermethylation of the casein kinase 1α promoter. Lin Peng, et al. Cancer Manag Res. 2019;11:81-93. PMC6304082, F5
Pathway figure: Chronic cadmium exposure aggravates malignant phenotypes of nasopharyngeal carcinoma by activating the Wnt/Beta-catenin signaling pathway via hypermethylation of the casein kinase 1A promoter
